4-Acetamido-4'-isothiocyanatostilbene-2,2'-disulfonic Acid
Homo sapiens, Comparative Toxicogenomics Database, MeSH D012856

Interactions in context:
- [4-Acetamido-4'-isothiocyanatostilbene-2,2'-disulfonic Acid results in decreased activity of SLC19A1 protein] which results in decreased uptake of Folic Acid (PMID 17034785)
